punicalagin
Bos taurus, Comparative Toxicogenomics Database, MeSH C115642

Interactions in context:
- punicalagin inhibits the reaction [IL1B protein results in increased degradation of and results in increased secretion of COL2A1 protein] (PMID 23830812)
